Compound: Lobelanidine
KEGG compound C10156

[Properties]
* Formula: C22H29NO2
* Exact mass: 339.2198
* Mol weight: 339.4712

[Classification]
* Phytochemical compounds > Alkaloids > Alkaloids derived from lysine > Piperidine alkaloids

[Cross-references]
* CAS: 552-72-7
* PubChem: 12342
* ChEBI: 6507
* KNApSAcK: C00002051
* 3DMET: B03591
* NIKKAJI: J231.470C
